An enzyme class
Reactions measured:
- O2 + 2 Prostaglandin H2 <-> 2 Prostaglandin G2
- 2 O2 + Arachidonate <-> Prostaglandin G2
- 2 O2 + Arachidonate + Reduced acceptor <-> H2O + Acceptor + Prostaglandin H2
- Guaiacol + 5-Hydroperoxypent-1-enylbenzene <-> Reduced 5-hydroperoxypent-1-enylbenzene + Oxidized guaiacol
- 2 Guaiacol + 15-HPETE <-> H2O + 15-HETE + 3,3'-Dimethoxydipheno-4,4'-quinone
- 2 Guaiacol + Ethyl hydroperoxide <-> H2O + Ethanol + 3,3'-Dimethoxydipheno-4,4'-quinone
- H2O2 + 2 Guaiacol <-> H2O + 3,3'-Dimethoxydipheno-4,4'-quinone
- Guaiacol + t-Butylhydroperoxide <-> H2O + t-Butanol + 3,3'-Dimethoxydipheno-4,4'-quinone
- 2 Guaiacol + trans-5-Phenyl-4-pentenyl hydroperoxide <-> H2O + 3,3'-Dimethoxydipheno-4,4'-quinone + 5-Phenyl-4E-pentenol
- 2 O2 + alpha-Linolenate + Reduced acceptor <-> Unknown + H2O + Acceptor
- 2 O2 + Reduced acceptor + Dihomolinoleate <-> Unknown + H2O + Acceptor
- 2 O2 + gamma-Linolenic acid + Reduced acceptor <-> Unknown + H2O + Acceptor
- 2 O2 + Reduced acceptor + 8,11,14-Eicosatrienoate <-> Unknown + H2O + Acceptor
- 2 O2 + Eicosapentaenoic acid + Reduced acceptor <-> Unknown + H2O + Acceptor
- 2 O2 + Reduced acceptor + Docosatetraenoic acid <-> Unknown + H2O + Acceptor
- 2 O2 + Docosahexaenoic acid + Reduced acceptor <-> Unknown + H2O + Acceptor

EC 1.14.99.1, prostaglandin-endoperoxide synthase (SABIO-RK enzyme)
Other names: (5Z,8Z,11Z,14Z)-icosa-5,8,11,14-tetraenoate,hydrogen-donor:oxygen oxidoreductase; prostaglandin synthase; prostaglandin G/H synthase; (PG)H synthase; PG synthetase; prostaglandin synthetase; fatty acid cyclooxygenase; prostaglandin endoperoxide synthetase
Class: Oxidoreductases > Acting on paired donors with incorporation of molecular oxygen > Miscellaneous (requires further characterization)